Curated chemical-gene interactions, Comparative Toxicogenomics Database (part 1 of 4)
Organism: Mus musculus

The compound results in increased expression of mRNA:
- Acaca, Adgre1, Cd14, Cd68, Cyp2e1, Il1b (PMID 32905826)
- Atf4, Atf6, Ddit3, Eif2ak3, Ern1, Hspa5 (PMID 36030031)
- Ccl2, Fbxo32, Tlr4, Tnfrsf9, Trim63 (PMID 25614714)
- Dgat1, Gpam, Me1, Mgat1 (PMID 29414781)
- Ifnb1, Il6, Nos2, Tnf (PMID 18323514)
- Acly, Scd1, Srebf1 (PMID 31421115)
- Cpt1a, Cyp4a14, Fasn (PMID 26655953)
- Fosl2, Sirt1, Tfap2b (PMID 34968464)
- Col1a1, Mmp1b (PMID 37271273)
- Ppara, Pparg (PMID 18154422)
- Adora2b (PMID 38174997)
- Ucp2 (PMID 20667613)

The compound results in increased expression of protein:
- Atf4, Cd36, Plin1, Pparg, Sqstm1, Srebf1 (PMID 30208301)
- Bax, Cyp2e1, Nos2, Ppara (PMID 32905826)
- Cybb, Mettl3, Nox4, Ythdf2 (PMID 36084736)
- Ccl2, Tnf, Trim63 (PMID 25614714)
- Ddit3, Fasn, Scd1 (PMID 29414781)
- Dnm1l, Fis1, Map3k5 (PMID 34678374)
- Eif2ak3, Ern1 (PMID 36030031)
- Nlrp3, Txnip (PMID 29031535)
- Acsl4 (PMID 39047806)
- Adipoq (PMID 34968464)
- Adora2b (PMID 38174997)
- Fas (PMID 21687928)
- Hspa5 (PMID 26655953)
- Il1b (PMID 27689324)
- Ptpn1 (PMID 22509299)

The compound results in decreased expression of protein:
- Abca1, Abcg1, Apoe, Ppargc1a (PMID 34485530)
- Arg1, Bcl2, Il10, Ppara (PMID 32905826)
- Myc, Nfe2l2, Slc7a11 (PMID 38174997)
- Nr1h2, Nr1h3, Nr1h4 (PMID 31421115)
- Atg7, Becn1 (PMID 30208301)
- Bmal1, Clock (PMID 24442997)
- Fth1, Gpx4 (PMID 39047806)
- Mfn2, Prdx3 (PMID 34678374)
- Tjp1, Tjp2 (PMID 27689324)
- Foxo1 (PMID 36030031)
- Lep (PMID 34968464)
- Sirt1 (PMID 36223844)
- Stra8 (PMID 36084736)

The compound results in decreased expression of mRNA:
- Abca1, Abcg1, Apoe, Ppargc1a (PMID 34485530)
- Id3, Lep, Srebf1 (PMID 34968464)
- Nr1h2, Nr1h3, Nr1h4 (PMID 31421115)
- Bmal1, Clock (PMID 24442997)
- Cpt1a, Ppara (PMID 32905826)
- Foxo1 (PMID 36030031)
- Gpr173 (PMID 30716364)
- Myc (PMID 38174997)
- Stra8 (PMID 36084736)

The compound results in increased phosphorylation of protein:
- Ikbke, Tbk1 (PMID 32905826)
- Mapk1, Mapk3 (PMID 25614714)
- Mapk8, Mapk9 (PMID 21134603)
- Eif2s1 (PMID 29414781)
- Ern1 (PMID 29031535)
- Irf3 (PMID 18323514)
- Mtor (PMID 30208301)

The compound results in decreased phosphorylation of protein:
- Akt1, Pik3cg (PMID 38174997)
- Foxo1, Irs2 (PMID 21255808)
- Irs1 (PMID 36223844)
- Nfkbia (PMID 25614714)

The compound results in increased secretion of protein:
- Il1b, Il6 (PMID 29031535)
- Hmgb1 (PMID 27689324)
- Tgfb1 (PMID 37271273)
- Tnf (PMID 32905826)

The compound affects the expression of mRNA:
- Arg1, Il10 (PMID 32905826)

The compound results in increased cleavage of protein:
- Casp3 (PMID 32905826)
- Parp1 (PMID 30208301)

The compound affects the localization of protein:
- Map1lc3b (PMID 30208301)
- Pycard (PMID 27689324)

The compound results in increased expression of protein modified form:
- Parp1 (PMID 34678374)
- Srebf1 (PMID 29414781)

The compound results in increased degradation of protein:
- Nfkbia (PMID 21687928)

The compound results in decreased localization of protein:
- Slc2a4 (PMID 36223844)

The compound results in increased expression of mRNA alternative form:
- Xbp1 (PMID 29414781)

The compound results in increased expression of protein alternative form:
- Xbp1 (PMID 36030031)

Interactions in context:
- morroniside inhibits the reaction [the compound results in decreased expression of ABCA1 mRNA] (PMID 34485530)
- morroniside inhibits the reaction [the compound results in decreased expression of ABCA1 protein] (PMID 34485530)
- morroniside inhibits the reaction [the compound results in decreased expression of ABCG1 mRNA] (PMID 34485530)
- morroniside inhibits the reaction [the compound results in decreased expression of ABCG1 protein] (PMID 34485530)
- amlexanox inhibits the reaction [the compound results in increased expression of ACACA mRNA] (PMID 32905826)
- acanthoic acid inhibits the reaction [the compound results in increased expression of ACLY mRNA] (PMID 31421115)
- GW 3965 inhibits the reaction [the compound results in increased expression of ACLY mRNA] (PMID 31421115)
- pregna-4,17-diene-3,16-dione inhibits the reaction [the compound results in increased expression of ACLY mRNA] (PMID 31421115)
- salvianolic acid A inhibits the reaction [the compound results in decreased expression of ACSL4 protein] (PMID 39047806)
- amlexanox inhibits the reaction [the compound results in increased expression of ADGRE1 mRNA] (PMID 32905826)
- [the compound co-treated with sodium arsenite] results in decreased expression of ADIPOQ mRNA (PMID 34968464)
- [the compound co-treated with sodium arsenite] results in decreased expression of and results in decreased secretion of ADIPOQ protein (PMID 34968464)
- the compound inhibits the reaction [[sodium arsenite co-treated with 1-Methyl-3-isobutylxanthine co-treated with Dexamethasone co-treated with INS1 protein] results in decreased secretion of ADIPOQ protein] (PMID 34968464)
- [sodium arsenite co-treated with the compound co-treated with 1-Methyl-3-isobutylxanthine co-treated with Dexamethasone co-treated with INS1 protein] results in decreased expression of ADIPOQ mRNA (PMID 34968464)
- [sodium arsenite co-treated with the compound co-treated with 1-Methyl-3-isobutylxanthine co-treated with Dexamethasone co-treated with INS1 protein] results in decreased expression of ADIPOQ protein (PMID 34968464)
- sodium arsenite inhibits the reaction [the compound results in increased expression of ADIPOQ protein] (PMID 34968464)
- 2-(4-morpholinyl)-8-phenyl-4H-1-benzopyran-4-one affects the reaction [ADORA2B protein affects the reaction [the compound results in decreased expression of and results in decreased activity of GPX4 protein]] (PMID 38174997)
- 2-(4-morpholinyl)-8-phenyl-4H-1-benzopyran-4-one affects the reaction [ADORA2B protein affects the reaction [the compound results in decreased expression of NFE2L2 protein]] (PMID 38174997)
- 2-(4-morpholinyl)-8-phenyl-4H-1-benzopyran-4-one affects the reaction [ADORA2B protein affects the reaction [the compound results in decreased expression of SLC7A11 protein]] (PMID 38174997)
- ADORA2B protein affects the reaction [the compound results in decreased expression of and results in decreased activity of GPX4 protein] (PMID 38174997)
- ADORA2B protein affects the reaction [the compound results in decreased expression of NFE2L2 protein] (PMID 38174997)
- ADORA2B protein affects the reaction [the compound results in decreased expression of SLC7A11 protein] (PMID 38174997)
- ADORA2B protein affects the reaction [the compound results in decreased phosphorylation of AKT1 protein] (PMID 38174997)
- ADORA2B protein affects the reaction [the compound results in decreased phosphorylation of PIK3CG protein] (PMID 38174997)
- ADORA2B protein inhibits the reaction [MYC protein inhibits the reaction [the compound results in decreased expression of and results in decreased activity of GPX4 protein]] (PMID 38174997)
- ADORA2B protein inhibits the reaction [MYC protein inhibits the reaction [the compound results in decreased expression of SLC7A11 protein]] (PMID 38174997)
- ADORA2B protein inhibits the reaction [MYC protein inhibits the reaction [the compound results in decreased phosphorylation of AKT1 protein]] (PMID 38174997)
- ADORA2B protein inhibits the reaction [MYC protein inhibits the reaction [the compound results in decreased phosphorylation of PIK3CG protein]] (PMID 38174997)
- ADORA2B protein promotes the reaction [the compound results in decreased expression of and results in decreased activity of GPX4 protein] (PMID 38174997)
- ADORA2B protein promotes the reaction [the compound results in decreased expression of SLC7A11 protein] (PMID 38174997)
- ADORA2B protein promotes the reaction [the compound results in decreased phosphorylation of AKT1 protein] (PMID 38174997)
- ADORA2B protein promotes the reaction [the compound results in decreased phosphorylation of PIK3CG protein] (PMID 38174997)
- MYC protein inhibits the reaction [the compound results in increased expression of ADORA2B mRNA] (PMID 38174997)
- MYC protein inhibits the reaction [the compound results in increased expression of ADORA2B protein] (PMID 38174997)
- MYC protein inhibits the reaction [the compound results in decreased phosphorylation of AKT1 protein] (PMID 38174997)
- [Oleic Acid co-treated with the compound] results in decreased phosphorylation of AKT1 protein (PMID 26847930)
- morroniside inhibits the reaction [the compound results in decreased expression of APOE mRNA] (PMID 34485530)
- morroniside inhibits the reaction [the compound results in decreased expression of APOE protein] (PMID 34485530)
- amlexanox affects the reaction [the compound affects the expression of ARG1 mRNA] (PMID 32905826)
- amlexanox inhibits the reaction [the compound results in decreased expression of ARG1 protein] (PMID 32905826)
- mifobate affects the reaction [the compound affects the expression of ARG1 mRNA] (PMID 32905826)
- 4-phenylbutyric acid inhibits the reaction [the compound results in increased expression of ATF4 mRNA] (PMID 36030031)
- GSK2656157 inhibits the reaction [the compound results in increased expression of ATF4 mRNA] (PMID 36030031)
- GSK2656157 inhibits the reaction [the compound results in increased expression of ATF4 protein] (PMID 36030031)
- [4-phenylbutyric acid co-treated with the compound] results in decreased expression of ATF6 protein (PMID 36030031)
- trigonelline inhibits the reaction [the compound results in decreased expression of ATG7 protein] (PMID 30208301)
- ATP2A2 protein promotes the reaction [7,14-dihydroxydocosa-4,8,10,12,16,19-hexaenoic acid inhibits the reaction [the compound results in increased expression of XBP1 mRNA alternative form]] (PMID 29414781)
- BACE1 protein affects the reaction [SNHG14 affects the reaction [[Oleic Acid co-treated with the compound] results in increased expression of DDIT3 protein]] (PMID 37009739)
- BACE1 protein affects the reaction [SNHG14 affects the reaction [[Oleic Acid co-treated with the compound] results in increased expression of HSPA5 protein]] (PMID 37009739)
- BACE1 protein affects the reaction [SNHG14 affects the reaction [[Oleic Acid co-treated with the compound] results in increased expression of IL1B protein]] (PMID 37009739)
- BACE1 protein affects the reaction [SNHG14 affects the reaction [[Oleic Acid co-treated with the compound] results in increased expression of IL6 protein]] (PMID 37009739)
- BACE1 protein affects the reaction [SNHG14 affects the reaction [[Oleic Acid co-treated with the compound] results in increased expression of TNF protein]] (PMID 37009739)
- MIR497 affects the reaction [SNHG14 affects the reaction [[Oleic Acid co-treated with the compound] results in increased expression of BACE1 protein]] (PMID 37009739)
- [Oleic Acid co-treated with the compound] results in increased expression of BACE1 mRNA (PMID 37009739)
- [Oleic Acid co-treated with the compound] results in increased expression of BACE1 protein (PMID 37009739)
- SNHG14 affects the reaction [[Oleic Acid co-treated with the compound] results in increased expression of BACE1 protein] (PMID 37009739)
- amlexanox inhibits the reaction [the compound results in increased expression of BAX protein] (PMID 32905826)
- carnosol inhibits the reaction [the compound results in increased expression of BAX protein] (PMID 34678374)
- PRDX3 protein inhibits the reaction [the compound results in increased expression of BAX protein] (PMID 34678374)
- PRDX3 protein promotes the reaction [carnosol inhibits the reaction [the compound results in increased expression of BAX protein]] (PMID 34678374)
- amlexanox inhibits the reaction [the compound results in decreased expression of BCL2 protein] (PMID 32905826)
- carnosol inhibits the reaction [the compound results in decreased expression of BCL2 protein] (PMID 34678374)
- PRDX3 protein promotes the reaction [carnosol inhibits the reaction [the compound results in decreased expression of BCL2 protein]] (PMID 34678374)
- trigonelline inhibits the reaction [the compound results in decreased expression of BECN1 protein] (PMID 30208301)
- CA 074 methyl ester inhibits the reaction [the compound results in increased cleavage of CASP1 protein] (PMID 27689324)
- NLRP3 inhibits the reaction [the compound results in increased cleavage of CASP1 protein] (PMID 27689324)
- the compound results in increased cleavage of and affects the localization of CASP1 protein (PMID 27689324)
- amlexanox inhibits the reaction [the compound results in increased cleavage of CASP3 protein] (PMID 32905826)
- the compound results in decreased expression of and results in increased cleavage of CASP3 protein (PMID 21687928)
- PRDX3 protein inhibits the reaction [the compound results in increased cleavage of CASP3 protein] (PMID 34678374)
- pyrrolidine dithiocarbamic acid inhibits the reaction [the compound results in decreased expression of and results in increased cleavage of CASP3 protein] (PMID 21687928)
- Quercetin inhibits the reaction [the compound results in increased expression of CCL2 mRNA] (PMID 25614714)
- Quercetin inhibits the reaction [the compound results in increased expression of CCL2 protein] (PMID 25614714)
- amlexanox inhibits the reaction [the compound results in increased expression of CD14 mRNA] (PMID 32905826)
- trigonelline inhibits the reaction [the compound results in increased expression of CD36 protein] (PMID 30208301)
- amlexanox inhibits the reaction [the compound results in increased expression of CD68 mRNA] (PMID 32905826)
- [the compound co-treated with 1-Methyl-3-isobutylxanthine co-treated with Dexamethasone co-treated with INS1 protein] results in decreased expression of CEBPA mRNA (PMID 34968464)
- the compound promotes the reaction [[sodium arsenite co-treated with 1-Methyl-3-isobutylxanthine co-treated with Dexamethasone co-treated with INS1 protein] results in decreased expression of CEBPA mRNA] (PMID 34968464)
- the compound promotes the reaction [sodium arsenite results in decreased expression of CEBPA mRNA] (PMID 34968464)
- sodium arsenite promotes the reaction [[the compound co-treated with 1-Methyl-3-isobutylxanthine co-treated with Dexamethasone co-treated with INS1 protein] results in decreased expression of CEBPA mRNA] (PMID 34968464)
- [the compound co-treated with Ethanol] results in increased expression of COL1A1 mRNA (PMID 37271273)
- amlexanox inhibits the reaction [the compound results in decreased expression of CPT1A mRNA] (PMID 32905826)
- obeticholic acid promotes the reaction [the compound results in increased expression of CPT1A mRNA] (PMID 26655953)
- the compound inhibits the reaction [SMIM20 protein results in increased phosphorylation of CREB1 protein] (PMID 30716364)
- [Cadmium co-treated with the compound] results in increased expression of CYBB protein (PMID 36084736)
- amlexanox inhibits the reaction [the compound results in increased expression of CYP2E1 mRNA] (PMID 32905826)
- amlexanox inhibits the reaction [the compound results in increased expression of CYP2E1 protein] (PMID 32905826)
- 4-phenylbutyric acid promotes the reaction [the compound results in increased expression of DDIT3 mRNA] (PMID 36030031)
- 7,14-dihydroxydocosa-4,8,10,12,16,19-hexaenoic acid inhibits the reaction [the compound results in increased expression of DDIT3 protein] (PMID 29414781)
- GSK2656157 inhibits the reaction [the compound results in increased expression of DDIT3 mRNA] (PMID 36030031)
- GSK2656157 inhibits the reaction [the compound results in increased expression of DDIT3 protein] (PMID 36030031)
- MIR497 affects the reaction [SNHG14 affects the reaction [[Oleic Acid co-treated with the compound] results in increased expression of DDIT3 protein]] (PMID 37009739)
- [Oleic Acid co-treated with the compound] results in increased expression of DDIT3 protein (PMID 37009739)
- SNHG14 affects the reaction [[Oleic Acid co-treated with the compound] results in increased expression of DDIT3 protein] (PMID 37009739)
- Thapsigargin inhibits the reaction [7,14-dihydroxydocosa-4,8,10,12,16,19-hexaenoic acid inhibits the reaction [the compound results in increased expression of DDIT3 protein]] (PMID 29414781)
- 7,14-dihydroxydocosa-4,8,10,12,16,19-hexaenoic acid inhibits the reaction [the compound results in increased expression of DGAT1 mRNA] (PMID 29414781)
- amlexanox inhibits the reaction [the compound results in increased expression of DGAT1 mRNA] (PMID 32905826)
- carnosol inhibits the reaction [the compound results in increased expression of DNM1L protein] (PMID 34678374)
- PRDX3 protein inhibits the reaction [the compound results in increased expression of DNM1L protein] (PMID 34678374)
- PRDX3 protein promotes the reaction [carnosol inhibits the reaction [the compound results in increased expression of DNM1L protein]] (PMID 34678374)
- 7,14-dihydroxydocosa-4,8,10,12,16,19-hexaenoic acid inhibits the reaction [the compound results in increased phosphorylation of EIF2S1 protein] (PMID 29414781)
- GSK2656157 inhibits the reaction [the compound results in increased phosphorylation of EIF2S1 protein] (PMID 36030031)
- Thapsigargin inhibits the reaction [7,14-dihydroxydocosa-4,8,10,12,16,19-hexaenoic acid inhibits the reaction [the compound results in increased phosphorylation of EIF2S1 protein]] (PMID 29414781)
- trigonelline inhibits the reaction [the compound results in increased phosphorylation of EIF2S1 protein] (PMID 30208301)
- 4-phenylbutyric acid promotes the reaction [the compound results in increased expression of ERN1 mRNA] (PMID 36030031)
- 7,14-dihydroxydocosa-4,8,10,12,16,19-hexaenoic acid inhibits the reaction [the compound results in increased phosphorylation of ERN1 protein] (PMID 29414781)
- baicalin inhibits the reaction [the compound results in increased phosphorylation of ERN1 protein] (PMID 29031535)
- Thapsigargin inhibits the reaction [7,14-dihydroxydocosa-4,8,10,12,16,19-hexaenoic acid inhibits the reaction [the compound results in increased phosphorylation of ERN1 protein]] (PMID 29414781)
- ursodoxicoltaurine inhibits the reaction [the compound results in increased phosphorylation of ERN1 protein] (PMID 29031535)
- acanthoic acid inhibits the reaction [the compound results in increased expression of FASN mRNA] (PMID 31421115)
- amlexanox inhibits the reaction [the compound results in increased expression of FASN mRNA] (PMID 32905826)
- decabromobiphenyl ether promotes the reaction [[osteum co-treated with the compound] results in increased expression of FASN protein] (PMID 34757160)
- GW 3965 inhibits the reaction [the compound results in increased expression of FASN mRNA] (PMID 31421115)
- obeticholic acid inhibits the reaction [the compound results in increased expression of FASN mRNA] (PMID 26655953)
- Orlistat inhibits the reaction [FASN protein results in increased chemical synthesis of the compound] (PMID 21213365)
- [osteum co-treated with the compound] promotes the reaction [decabromobiphenyl ether results in increased expression of FASN protein] (PMID 34757160)
- [osteum co-treated with the compound] results in increased expression of FASN protein (PMID 34757160)
- Quercetin inhibits the reaction [the compound results in increased expression of FBXO32 mRNA] (PMID 25614714)
- FFAR1 protein affects the reaction [the compound promotes the reaction [Glucose results in increased secretion of INS1 protein]] (PMID 37217659)
- carnosol inhibits the reaction [the compound results in increased expression of FIS1 protein] (PMID 34678374)
- PRDX3 protein inhibits the reaction [the compound results in increased expression of FIS1 protein] (PMID 34678374)
- PRDX3 protein promotes the reaction [carnosol inhibits the reaction [the compound results in increased expression of FIS1 protein]] (PMID 34678374)
- the compound inhibits the reaction [sodium arsenite results in increased expression of FOSL2 mRNA] (PMID 34968464)
- sodium arsenite inhibits the reaction [the compound results in increased expression of FOSL2 mRNA] (PMID 34968464)
- [the compound co-treated with 1-Methyl-3-isobutylxanthine co-treated with Dexamethasone co-treated with INS1 protein] results in decreased expression of FOXL2 mRNA (PMID 34968464)
- the compound promotes the reaction [[sodium arsenite co-treated with 1-Methyl-3-isobutylxanthine co-treated with Dexamethasone co-treated with INS1 protein] results in decreased expression of FOXL2 mRNA] (PMID 34968464)
- sodium arsenite promotes the reaction [[the compound co-treated with 1-Methyl-3-isobutylxanthine co-treated with Dexamethasone co-treated with INS1 protein] results in decreased expression of FOXL2 mRNA] (PMID 34968464)
- 4-methylumbelliferone 8-carbaldehyde inhibits the reaction [the compound results in decreased expression of FOXO1 mRNA] (PMID 36030031)
- 4-methylumbelliferone 8-carbaldehyde inhibits the reaction [the compound results in decreased expression of FOXO1 protein] (PMID 36030031)
- 4-phenylbutyric acid inhibits the reaction [the compound results in decreased expression of FOXO1 mRNA] (PMID 36030031)
- 4-phenylbutyric acid inhibits the reaction [the compound results in decreased expression of FOXO1 protein] (PMID 36030031)
- candesartan inhibits the reaction [the compound results in decreased phosphorylation of FOXO1 protein] (PMID 21255808)
- FOXO1 protein affects the reaction [[Oleic Acid co-treated with the compound] inhibits the reaction [INS1 protein inhibits the reaction [[Cyclic AMP co-treated with Dexamethasone] results in increased expression of G6PC1 protein]]] (PMID 26847930)
- FOXO1 protein affects the reaction [[Oleic Acid co-treated with the compound] inhibits the reaction [INS1 protein inhibits the reaction [[Cyclic AMP co-treated with Dexamethasone] results in increased expression of PEPCK protein]]] (PMID 26847930)
- FOXO1 protein affects the reaction [[Oleic Acid co-treated with the compound] results in decreased expression of NFE2L2 mRNA] (PMID 26847930)
- FOXO1 protein affects the reaction [[Oleic Acid co-treated with the compound] results in decreased expression of NRF1 mRNA] (PMID 26847930)
- FOXO1 protein affects the reaction [[Oleic Acid co-treated with the compound] results in decreased expression of PPARGC1A mRNA] (PMID 26847930)
- FOXO1 protein affects the reaction [[Oleic Acid co-treated with the compound] results in decreased expression of TFAM mRNA] (PMID 26847930)
- [GCG protein co-treated with candesartan] inhibits the reaction [the compound results in decreased phosphorylation of FOXO1 protein] (PMID 21255808)
- GCG protein inhibits the reaction [the compound results in decreased phosphorylation of FOXO1 protein] (PMID 21255808)
- GSK2656157 inhibits the reaction [the compound results in decreased expression of FOXO1 mRNA] (PMID 36030031)
- [Oleic Acid co-treated with the compound] results in decreased phosphorylation of FOXO1 protein (PMID 26847930)
- [the compound co-treated with 1-Methyl-3-isobutylxanthine co-treated with Dexamethasone co-treated with INS1 protein] results in decreased expression of FOXO1 mRNA (PMID 34968464)
- the compound inhibits the reaction [sodium arsenite results in increased expression of FOXO1 mRNA] (PMID 34968464)
- [sodium arsenite co-treated with the compound co-treated with 1-Methyl-3-isobutylxanthine co-treated with Dexamethasone co-treated with INS1 protein] results in decreased expression of FOXO1 mRNA (PMID 34968464)
- salvianolic acid A inhibits the reaction [the compound results in decreased expression of FTH1 protein] (PMID 39047806)
- [Oleic Acid co-treated with the compound] inhibits the reaction [INS1 protein inhibits the reaction [[Cyclic AMP co-treated with Dexamethasone] results in increased expression of G6PC1 protein]] (PMID 26847930)
- [GCG protein co-treated with candesartan] inhibits the reaction [the compound results in decreased phosphorylation of IRS2 protein] (PMID 21255808)
- GCG protein inhibits the reaction [the compound results in decreased phosphorylation of IRS2 protein] (PMID 21255808)
- isosteviol inhibits the reaction [the compound promotes the reaction [Glucose results in increased secretion of GCG protein]] (PMID 22479612)
- the compound promotes the reaction [Glucose results in increased secretion of GCG protein] (PMID 22479612)
- GNAQ protein affects the reaction [the compound promotes the reaction [Glucose results in increased secretion of INS1 protein]] (PMID 37217659)
- 4-(4-fluorophenyl)-2-(4-hydroxyphenyl)-5-(4-pyridyl)imidazole inhibits the reaction [the compound results in decreased expression of GPR173 mRNA] (PMID 30716364)

Compound: Palmitic Acid (MeSH D019308)
